MNXR159365: 2-lysophosphatidylethanolamine O-acyl transferase (20:5(5Z,8Z,11Z,14Z,17Z)/16:1(9Z))

Reaction: 1-20:5(5Z,8Z,11Z,14Z,17Z)-2-lysophosphatidylethanolamine + (9Z)-hexadecenoyl-CoA = Phosphatidylethanolamine(20:5(5Z,8Z,11Z,14Z,17Z)/16:1(9Z)) + CoA
Not balanced or not checked.
Compounds:
- 1-20:5(5Z,8Z,11Z,14Z,17Z)-2-lysophosphatidylethanolamine (MNXM1091657; biggM:1agpe205)
- (9Z)-hexadecenoyl-CoA (MNXM1364251; chebi:61540), C37H60N7O17P3S, charge -4, SMILES CCCCCC/C=C\CCCCCCCC(=O)SCCNC(=O)CCNC(=O)[C@H](O)C(C)(C)COP(=O)([O-])OP(=O)([O-])OC[C@H]1O[C@@H](N2C=NC3=C2N=CN=C3N)[C@H](O)[C@@H]1OP(=O)([O-])[O-]
- Phosphatidylethanolamine(20:5(5Z,8Z,11Z,14Z,17Z)/16:1(9Z)) (MNXM1093901; biggM:pe205n31619Z)
- CoA (MNXM727276; chebi:57287), C21H32N7O16P3S, charge -4, SMILES CC(C)(COP(=O)([O-])OP(=O)([O-])OC[C@H]1O[C@@H](N2C=NC3=C2N=CN=C3N)[C@H](O)[C@@H]1OP(=O)([O-])[O-])[C@@H](O)C(=O)NCCC(=O)NCCS

The same reaction in each source database:
- BiGG LPEAT_EPA_HDE_sn2_c (2-lysophosphatidylethanolamine O-acyl transferase (20:5(5Z,8Z,11Z,14Z,17Z)/16:1(9Z))): Coenzyme A + Phosphatidylethanolamine(20:5(5Z,8Z,11Z,14Z,17Z)/16:1(9Z)) = Hexadecenoyl-CoA (n-C16:1CoA) + 1-20:5(5Z,8Z,11Z,14Z,17Z)-2-lysophosphatidylethanolamine
